Kinetic measurements of one enzymatic reaction
Homo sapiens: quinine 3-monooxygenase (EC 1.14.14.55), CYP3A4 (P08684). Source: Cytochrome P450 3A4-catalyzed testosterone 6{beta}-hydroxylation stereochemistry, kinetic deuterium isotope effects, and rate-limiting steps (PMID 15772082).
  forward direction; recombinant; pH 7.4, 37 °C; kcat 0.1183 ± 0.003333 s^-1, concentration(Testosterone) 4e-06 to 0.0002 M, Km(Testosterone) 3.2e-05 ± 3e-06 M, concentration(unknown compound) 8e-09 M, Km(Testosterone) 1.3e-05 ± 1e-06 M, concentration(Testosterone) 4e-06 to 0.0002 M, kcat 0.1067 ± 0.003333 s^-1, kcat/Km(Testosterone) 1e+04 ± 1667 M^-1 s^-1, Km(Testosterone) 2.4e-05 ± 3e-06 M, kcat/Km(Testosterone) 8333 ± 1667 M^-1 s^-1, concentration(Testosterone) 4e-06 to 0.0002 M, kcat/Km(Testosterone) 3333 ± 1667 M^-1 s^-1, kcat 0.2367 ± 0.008333 s^-1

Reaction: H+ + NADPH + O2 + Testosterone <-> H2O + NADP+ + 15beta-Hydroxytestosterone (SABIO-RK)